# N1b-N1c:*-C5a:C8y+O1b-C8y+O1b
KEGG reaction class RC01112 (atom-type changes at the reaction centre, the different atoms and the matched atoms)

Substrate-product pairs
- N-Hydroxy-4-aminobiphenyl / N-Hydroxy-4-acetylaminobiphenyl

Reactions
- N-Hydroxy-4-acetylaminobiphenyl + N-Hydroxy-4-aminobiphenyl <=> N-Hydroxy-4-aminobiphenyl + N-Acetoxy-4-aminobiphenyl (R04271)
